Candidate Homo sapiens genes, from OCR of the figure and alias matching: TNF, STAT3, JAK2, BDNF, GDF11, BAX

Caption: Potential mechanisms of VNS and its related clinical applications: (a) the VNS activates α7nAChR through three methods, which is an important basis for treating various diseases; (b) VNS regulates BBB integrity by modulating endothelial tight junction proteins; (c) VNS promotes angiogenesis by stimulating the release of VEGF, BDNF, and GDF-11, which serves as possible evidence for stroke rehabilitation; (d) VNS activates the BDNF-TrkB signaling pathway, promoting neural plasticity and neuroprotection; (e) VNS inhibits cell apoptosis and autophagy, reducing neuronal death and improving cell survival; and (f) VNS modulates the release of neurotransmitters in the brain, including ACh, NE, DA, 5-HT, and GABA, which is the mechanism for treating multiple brain diseases
Paper: Mechanism and Applications of Vagus Nerve Stimulation. Zhen Chen, et al. Curr Issues Mol Biol. 2025 Feb;47(2). PMC11854789, F1
Pathway figure: Mechanism and Applications of Vagus Nerve Stimulation
